Organism: Homo sapiens

Regulation collected from pathway and interaction resources:
HNF4A (Hepatocyte nuclear factor 4-alpha) acts on [this gene product] [SPIKE; PMID 15933209]
Signalling regulators without a cited paper, each activates [this gene product]: FOXA2, HNF1A, HNF1B [Wang]
HNF1A (Hepatocyte nuclear factor 1-alpha) induces transcription of [this gene product] [ExTRI, GEREDB, NTNU.Curated, ORegAnno, PAZAR, SIGNOR, DoRothEA confidence D; PMID 12034748, 1956774, 7843280, 8165139, 8383844, 15933209]
DBP (D site-binding protein) induces transcription of [this gene product] [ExTRI, SIGNOR, TRRUST, DoRothEA confidence D; PMID 7843280, 8165139, 8383844]
FOXM1 (Forkhead box protein M1) represses transcription of [this gene product] [ExTRI, NTNU.Curated; PMID 1956774, 7843280, 8383844]
CEBPA (CCAAT/enhancer-binding protein alpha) induces transcription of [this gene product] [ExTRI, GEREDB, NTNU.Curated, PAZAR, DoRothEA confidence D; PMID 12034748, 7843280]
HNF1B (Hepatocyte nuclear factor 1-beta) represses transcription of [this gene product] [ExTRI, GEREDB, NTNU.Curated; PMID 7843280, 8383844]
HNF4A (Hepatocyte nuclear factor 4-alpha) induces transcription of [this gene product] [ARACNe-GTEx, DoRothEA-A, ExTRI, ORegAnno, PAZAR, DoRothEA confidence A; PMID 15933209, 19252740]
NCOA1 (Nuclear receptor coactivator 1) induces transcription of [this gene product] [SIGNOR; PMID 16891307]
PPARGC1A (Peroxisome proliferator-activated receptor gamma coactivator 1-alpha) induces transcription of [this gene product] [SIGNOR, TRRUST; PMID 16891307]
Binding partners, no direction known: [this gene product] [HINT, HPRD; PMID 11679716, 12464284, 15733923]; BBS1 [Lit-BM-17, SPIKE; PMID 18000879]; BBS7 [Lit-BM-17, SPIKE; PMID 18000879]

Intercellular roles and location: intracellular

Target: ALDOB
Identifier: P05062
Protein name: Fructose-bisphosphate aldolase B